MNXR113214: linoleate:oxygen (10R)-oxidoreductase

Reaction: (9Z,12Z)-octadecadienoate + O2 = (8E,10R,12Z)-10-hydroperoxyoctadeca-8,12-dienoate
Mass and charge balanced.
Compounds:
- (9Z,12Z)-octadecadienoate (MNXM1108069; chebi:30245), C18H31O2, charge -1, SMILES CCCCC/C=C\C/C=C\CCCCCCCC(=O)[O-]
- O2 (MNXM735438; chebi:15379), O2, charge 0, SMILES O=O
- (8E,10R,12Z)-10-hydroperoxyoctadeca-8,12-dienoate (MNXM5379; chebi:63324), C18H31O4, charge -1, SMILES CCCCC/C=C\C[C@H](/C=C/CCCCCCC(=O)[O-])OO
EC numbers: 1.13.11.62 (linoleate 10R-lipoxygenase)

The same reaction in each source database:
- KEGG R09811 (linoleate:oxygen (10R)-oxidoreductase): Linoleate + Oxygen <=> (8E,10R,12Z)-10-Hydroperoxy-8,12-octadecadienoate
- MetaCyc RXN-12761: linoleate + dioxygen => (10R)-HPODE
- Rhea 31695: (9Z,12Z)-octadecadienoate + O2 = (8E,10R,12Z)-10-hydroperoxyoctadeca-8,12-dienoate
- ModelSEED rxn16652 (linoleate:oxygen (10R)-oxidoreductase; (10R)-dioxygenase; 10R-DOX; 10R-dioxygenase; R09811; linoleate 10R-lipoxygenase): O2 + Linoleate = (8E,10R,12Z)-10-Hydroperoxy-8,12-octadecadienoate
